Theoretical regulation of bevacizumab on claudin5 signaling pathway
Effect of bevacizumab on the tight junction proteins of vascular endothelial cells. Yanan Jia, et al. Am J Transl Res. 2019;11(9):5546-5559. PMC6789270, F7

The theoretical regulation of bevacizumab on claudin5 signaling pathway. Low-dose bevacizumab up-regulates the expression of P-PI3K, which up-regulates P-JNK and claudin5, so that maintain the integrity of tight junction protein that reduces permeation of vascular ECs. While high-dose bevacizumab up-regulates TGFβ1, then down-regulates claudin5, which increases the permeation of vascular ECs.

Candidate Homo sapiens genes, from OCR of the figure and alias matching: TGFBR3, TGFBR1, TGFBR2, MAPK8, MAPK9, MAPK10, PIK3R6, PIK3R5, PIK3R4, PIK3CA, PIK3CB, PIK3CD, PIK3R3, TGFB1, PIK3CG
